# ligand
Organism: Homo sapiens
Source: EMBRACE, functional category of intercellular communication

Members (283):
- , ADCYAP1, ADIPOQ, ADM, AGRP, ANGPT1, ANGPT2, ANGPT4, ANGPTL1, ANGPTL2, ANGPTL3, ANGPTL4, ANXA1, APLN, APOB, APOD, APOE, AREG, ARTN, AVP, BCAN, BDNF, BMP10, BMP2, BMP4, BMP5, BMP6, BMP7, C1QTNF1, CALCA, CALCB, CALR, CCK, CCL11, CCL13, CCL22, CCL25, CCL28, CCL4, CCL4L1, CCL7, CCL8, CCN1, CCN2, CCN3, CD34, CD5L, CHAD, CLCF1, CLEC11A
- CNTN2, CNTN4, CORT, CP, CRH, CSF1, CSF3, CTF1, CXCL10, CXCL12, DCN, DHH, DKK1, DKK2, DLK2, DLL1, DLL3, DLL4, EBI3, ECM1, EDA, EDIL3, EDN1, EDN2, EDN3, EFEMP1, EFEMP2, EFNA1, EFNA2, EFNA3, EFNA4, EFNA5, EFNB1, EFNB2, EFNB3, EGF, EPGN, FBLN1, FBLN2, FCN1, FCN2, FGF1, FGF10, FGF11, FGF12, FGF13, FGF16, FGF17, FGF18, FGF19
- FGF2, FGF20, FGF22, FGF23, FGF5, FGF6, FGF7, FGF9, FST, GAL, GALP, GAS6, GAST, GCG, GDF10, GDF11, GDF5, GDF6, GDF9, GHRH, GHRL, GIP, GPI, GREM1, GRP, GUCA2A, HBEGF, HCRT, HGF, HP, HPR, ICAM1, ICAM2, ICAM5, IGF1, IGF2, IHH, IL10, IL11, IL13, IL15, IL16, IL17F, IL18, IL1A, IL1B, IL1RN, IL2, IL23A, IL25
- IL27, IL31, IL34, IL4, IL6, IL7, INHA, INHBA, INHBB, INHBC, INHBE, INSL5, JAG1, JAG2, KITLG, LAMA1, LAMA2, LAMA4, LAMA5, LAMB1, LAMB2, LAMB3, LAMC3, LIF, LTA, LTB, LTBP3, LY6G5C, MDK, MFGE8, MYOC, NDP, NGF, NID1, NID2, NLGN1, NLGN2, NODAL, NPFF, NPNT, NPPA, NPPC, NPVF, NPY, NRG3, NRG4, NRTN, NTF3, NTF4, NTN1
- NTN4, NTNG2, NTS, NXPH1, NXPH2, NXPH3, OSM, OSTN, OXT, PCSK9, PDGFA, PDGFC, PDGFD, PENK, PF4, PF4V1, PGF, PLG, PMCH, PNOC, POMC, PPY, PROK1, PROK2, PTH2, PTN, QRFP, RELN, RGMA, RPH3A, RSPO2, RSPO3, S100A8, SEMA3A, SEMA3C, SEMA3D, SEMA3E, SEMA3F, SEMA3G, SEMA4B, SEMA6D, SEMA7A, SHH, SLIT1, SLIT3, SOST, SPON2, SST, TAC1, TAC3
- TAC4, TG, TGFA, TGFB1, TGFB2, THBS2, TNC, TNF, TNFSF10, TNFSF11, TNFSF12, TNFSF13B, TNFSF14, TNFSF18, TNFSF4, TNFSF8, TNFSF9, TRH, TSLP, UCN2, VEGFB, VEGFC, VTN, WNT1, WNT11, WNT16, WNT3, WNT3A, WNT4, WNT5A, WNT7A, WNT7B, ZP3